Organism: Brucella melitensis biotype 1 (strain ATCC 23456 / CCUG 17765 / NCTC 10094 / 16M)

Sub-pathway: CMP-3-deoxy-D-manno-octulosonate from 3-deoxy-D-manno-octulosonate and CTP
Step 1 of 1: 3-deoxy-manno-octulosonate cytidylyltransferase, gene kdsB (BMEI1904), UniProt Q8YEH4, EC 2.7.7.38
  3-deoxy-alpha-D-manno-oct-2-ulosonate + CTP = CMP-3-deoxy-beta-D-manno-octulosonate + diphosphate [RHEA:23448]
  Location: Cytoplasm
  Evidence for the pathway: by sequence model

Pathway: CMP-3-deoxy-D-manno-octulosonate biosynthesis (nucleotide-sugar biosynthesis) in Brucella melitensis biotype 1 (strain ATCC 23456 / CCUG 17765 / NCTC 10094 / 16M).
